MNXR196782: reaction in the MetaNetX namespace

Reaction: D-glucose + indol-3-ylacetothiohydroxamate-O-sulfonate + H(+) = (Z)-glucobrassicin + H2O
Mass and charge balanced.

The same reaction in each source database:
- ModelSEED rxn47532: H2O + Glucobrassicin = D-Glucose + H+ + indol-3-ylacetothiohydroxamate-O-sulfonate
